SELENON (selenoprotein N, 1)
Signalling relations curated in SPIKE. Organism: Homo sapiens.

- Interacts with: MTTP [PMID 17474147]; NCOA1 [PMID 17474147]; NCK1 [PMID 17474147]; ABL1 [PMID 17474147]; SLK [PMID 17474147]; FYN [PMID 17474147]; SRC [PMID 17474147]; GRB2 [PMID 17474147]